Regulator: CALR (calreticulin)
Species: Homo sapiens
Database: CollecTRI2
Regulator class: candidate transcription cofactor
Content: signed links from curated resources and from text mining of abstracts (ExTRI2); counts in brackets are statements of an increase or a decrease

Activated targets (97):
- ABCG5 (ATP binding cassette subfamily G member 5): ExTRI2; PMID 16806071
- ACTA1 (actin alpha 1, skeletal muscle): ExTRI2; PMID 37985392
- ACTA2 (actin alpha 2, smooth muscle): ExTRI2; PMID 36518054
- ADIPOQ (adiponectin, C1Q and collagen domain containing): ExTRI2; PMID 35831151
- AKT1 (AKT serine/threonine kinase 1): ExTRI2 (3 up, 1 down); PMID 21784858, 25704851, 26307067
- ATF4 (activating transcription factor 4): ExTRI2; PMID 25635431
- BCL2 (BCL2 apoptosis regulator): ExTRI2 (2 up, 1 down); PMID 34060444, 37735575
- BCL2L1 (BCL2 like 1): ExTRI2 (4 up, 0 down); PMID 29652658
- BDKRB2 (bradykinin receptor B2): ExTRI2 (2 up, 0 down); PMID 19580784
- BNIP3 (BCL2 interacting protein 3): ExTRI2; PMID 26290261
- CAMK2G (calcium/calmodulin dependent protein kinase II gamma): ExTRI2; PMID 17516550
- CASP1 (caspase 1): ExTRI2; PMID 31119302
- CAV1 (caveolin 1): ExTRI2; PMID 30529231
- CCNE2 (cyclin E2): ExTRI2; PMID 33221760
- CCR7 (C-C motif chemokine receptor 7): ExTRI2; PMID 21635227
- CD14 (CD14 molecule): ExTRI2; PMID 28878781
- CD274 (CD274 molecule): ExTRI2 (2 up, 1 down); PMID 28878781, 37052507, 32206098
- CD33 (CD33 molecule): ExTRI2; PMID 27588133
- CD40 (CD40 molecule): ExTRI2; PMID 28878781
- CD47 (CD47 molecule): ExTRI2; PMID 35665592
- CD80 (CD80 molecule): ExTRI2 (2 up, 0 down); PMID 25863743, 34484184
- CD83 (CD83 molecule): ExTRI2 (2 up, 0 down); PMID 21635227, 25863743
- CD86 (CD86 molecule): ExTRI2 (2 up, 0 down); PMID 21635227, 25863743
- CDH1 (cadherin 1): ExTRI2 (4 up, 2 down); PMID 35641480, 33221760, 28434939, 25619450, 33028359, 29072694, 30551188
- CDH2 (cadherin 2): ExTRI2 (3 up, 0 down); PMID 17112388, 17373910, 35641480, 17149557
- CDK2 (cyclin dependent kinase 2): ExTRI2; PMID 33221760
- CTNNB1 (catenin beta 1): ExTRI2 (2 up, 1 down); PMID 33221760, 11369768, 29072694
- CTTN (cortactin): ExTRI2 (2 up, 0 down); PMID 19684620
- CXCL8 (C-X-C motif chemokine ligand 8): ExTRI2 (2 up, 0 down); PMID 24557008, 9862726
- CYBB (cytochrome b-245 beta chain): ExTRI2 (2 up, 0 down); PMID 27757734, 30651822
- EIF2AK3 (eukaryotic translation initiation factor 2 alpha kinase 3): ExTRI2 (2 up, 1 down); PMID 12727205, 33028359, 29072694
- FAS (Fas cell surface death receptor): ExTRI2; PMID 25946468
- FCER1A (Fc epsilon receptor Ia): ExTRI2; PMID 21803152
- FN1 (fibronectin 1): ExTRI2 (6 up, 0 down); PMID 17389592, 17909946, 19767819, 35641480, 23564462, 29080087, 18255058, 33543033 and 2 more
- GAP43 (growth associated protein 43): ExTRI2; PMID 30612140
- GJA1 (gap junction protein alpha 1): ExTRI2; PMID 34638846
- HIF1A (hypoxia inducible factor 1 subunit alpha): ExTRI2 (2 up, 0 down); PMID 25288151
- HNF4A (hepatocyte nuclear factor 4 alpha): ExTRI2; PMID 33221760
- HSPA5 (heat shock protein family A (Hsp70) member 5): ExTRI2; PMID 34472223
- ICAM1 (intercellular adhesion molecule 1): ExTRI2 (4 up, 0 down); PMID 30639474, 21805477
- IGFBP1 (insulin like growth factor binding protein 1): ExTRI2 (2 up, 0 down); PMID 24169561
- IL12B (interleukin 12B): ExTRI2; PMID 25704851
- IL1B (interleukin 1 beta): ExTRI2; PMID 35514983
- IL6 (interleukin 6): ExTRI2 (6 up, 1 down); PMID 23771121, 24566135, 24557008, 15047718, 32082309, 31545444
- ITGA5 (integrin subunit alpha 5): ExTRI2 (2 up, 0 down); PMID 37563605
- ITGB1 (integrin subunit beta 1): ExTRI2 (3 up, 1 down); PMID 35327448, 24593306, 28938427, 37563605
- JAK2 (Janus kinase 2): ExTRI2 (2 up, 0 down); PMID 27134742, 31092065
- KCNJ4 (potassium inwardly rectifying channel subfamily J member 4): ExTRI2; PMID 17563366
- LIF (LIF interleukin 6 family cytokine): ExTRI2 (2 up, 0 down); PMID 25378661
- LPA (lipoprotein(a)): ExTRI2; PMID 10212277
- LRP1 (LDL receptor related protein 1): ExTRI2; PMID 30571407, 16239148
- MAGEA3 (MAGE family member A3): ExTRI2 (2 up, 0 down); PMID 25704851, 26702740
- MAPK1 (mitogen-activated protein kinase 1): ExTRI2 (3 up, 0 down); PMID 24264800, 17516550, 12821648
- MAPK14 (mitogen-activated protein kinase 14): ExTRI2; PMID 30651822
- MCL1 (MCL1 apoptosis regulator, BCL2 family member): ExTRI2 (4 up, 0 down); PMID 29652658
- MMP2 (matrix metallopeptidase 2): ExTRI2 (4 up, 2 down); PMID 25231404, 35641480, 30998150, 11327697, 17412577
- MMP9 (matrix metallopeptidase 9): ExTRI2 (2 up, 1 down); PMID 25231404, 30998150, 17412577
- MPO (myeloperoxidase): ExTRI2 (2 up, 0 down); PMID 9507022, 34678208, 7876246
- MUC2 (mucin 2, oligomeric mucus/gel-forming): ExTRI2; PMID 10417322
- MYL2 (myosin light chain 2): ExTRI2; PMID 12105184
- NFE2L2 (NFE2 like bZIP transcription factor 2): ExTRI2; PMID 25635431
- NKX2-1 (NK2 homeobox 1): ExTRI2; PMID 9988700
- NOS2 (nitric oxide synthase 2): ExTRI2; PMID 20188080
- NOS3 (nitric oxide synthase 3): ExTRI2 (5 up, 1 down); PMID 10516221, 20188080, 27341002
- NRP1 (neuropilin 1): ExTRI2 (2 up, 0 down); PMID 31956372, 25231404
- OXR1 (oxidation resistance 1): ExTRI2; PMID 31332222
- PDCD1 (programmed cell death 1): ExTRI2; PMID 32206098
- PGF (placental growth factor): ExTRI2; PMID 19050968
- PIK3CD (phosphatidylinositol-4,5-bisphosphate 3-kinase catalytic subunit delta): ExTRI2; PMID 12821648
- PIK3R1 (phosphoinositide-3-kinase regulatory subunit 1): ExTRI2; PMID 18653767
- PLG (plasminogen): ExTRI2; PMID 37979915
- PRKCG (protein kinase C gamma): ExTRI2; PMID 16325216
- PRL (prolactin): ExTRI2 (3 up, 0 down); PMID 24169561, 34638846
- PTGS2 (prostaglandin-endoperoxide synthase 2): ExTRI2 (2 up, 0 down); PMID 25378661, 19398582
- PTK2 (protein tyrosine kinase 2): ExTRI2; PMID 25231404
- PTPN1 (protein tyrosine phosphatase non-receptor type 1): ExTRI2; PMID 23814025
- RNF130 (ring finger protein 130): ExTRI2; PMID 28196864, 27013444
- SERPINA1 (serpin family A member 1): ExTRI2; PMID 32978262
- SLC6A4 (solute carrier family 6 member 4): ExTRI2; PMID 10364189
- SNAI2 (snail family transcriptional repressor 2): ExTRI2 (2 up, 0 down); PMID 33028359, 32162654
- STAT5A (signal transducer and activator of transcription 5A): ExTRI2 (2 up, 1 down); PMID 27807369, 32326377, 25231404
- TF (transferrin): ExTRI2; PMID 9312001
- TGFB1 (transforming growth factor beta 1): ExTRI2; PMID 33015849
- TGFB2 (transforming growth factor beta 2): ExTRI2; PMID 37985392
- THPO (thrombopoietin): ExTRI2; PMID 14760694
- TJP1 (tight junction protein 1): ExTRI2 (2 up, 0 down); PMID 35641480, 33028359, 29072694
- TNF (tumor necrosis factor): ExTRI2 (5 up, 0 down); PMID 36518054, 23771121, 24566135, 32082309
- TP53 (tumor protein p53): ExTRI2 (4 up, 3 down); PMID 25378661, 31568485, 24169561, 14767071, 27418879, 25946468, 33996626, 27060176
- TPPP3 (tubulin polymerization promoting protein family member 3): ExTRI2; PMID 31119302
- TPSAB1 (tryptase alpha/beta 1): ExTRI2; PMID 21803152
- TXN (thioredoxin): ExTRI2 (2 up, 0 down); PMID 17959730
- TYR (tyrosinase): ExTRI2 (2 up, 0 down); PMID 17826037, 20646433
- VCAM1 (vascular cell adhesion molecule 1): ExTRI2; PMID 21805477
- VCL (vinculin): ExTRI2 (6 up, 0 down); PMID 8991101, 17112388, 17373910, 19544459, 19767819, 10329714, 17149557, 17909946
- VEGFA (vascular endothelial growth factor A): ExTRI2 (10 up, 0 down); PMID 25288151, 31725767, 19050968, 30998150
- VEGFC (vascular endothelial growth factor C): ExTRI2 (3 up, 0 down); PMID 30053596
- ZEB1 (zinc finger E-box binding homeobox 1): ExTRI2; PMID 35641480, 33221760

Repressed targets (60):
- CXCR4 (C-X-C motif chemokine receptor 4): ExTRI2; PMID 34778698
- PTH (parathyroid hormone): ExTRI2; PMID 9717845
- FUT1 (fucosyltransferase 1 (H blood group)): ExTRI2 (1 up, 1 down); PMID 24593306, 35327448
- NFE2 (nuclear factor, erythroid 2): ExTRI2 (0 up, 2 down); PMID 27177927
- MYCN (MYCN proto-oncogene, bHLH transcription factor): ExTRI2 (0 up, 4 down); PMID 30612140
- PDIA3 (protein disulfide isomerase family A member 3): ExTRI2 (1 up, 1 down); PMID 31192123
- AR (androgen receptor): ExTRI2; PMID 8107809
- TGM1 (transglutaminase 1): ExTRI2 (0 up, 2 down); PMID 10451369
- CSK (C-terminal Src kinase): ExTRI2 (0 up, 2 down); PMID 32916637
- MTOR (mechanistic target of rapamycin kinase): ExTRI2; PMID 25277755, 29217833
- CENPV (centromere protein V): ExTRI2; PMID 22500186
- RARB (retinoic acid receptor beta): ExTRI2; PMID 9013706
- BGLAP (bone gamma-carboxyglutamate protein): ExTRI2; PMID 8522595
- BAX (BCL2 associated X, apoptosis regulator): ExTRI2 (1 up, 2 down); PMID 34060444, 37735575
- CCL2 (C-C motif chemokine ligand 2): ExTRI2 (1 up, 1 down); PMID 24557008, 35514983
- MAP1LC3A (microtubule associated protein 1 light chain 3 alpha): ExTRI2; PMID 28520695
- DKK1 (dickkopf Wnt signaling pathway inhibitor 1): ExTRI2; PMID 32220932
- CYP21A2 (cytochrome P450 family 21 subfamily A member 2): ExTRI2; PMID 8107808
- DCTN6 (dynactin subunit 6): ExTRI2; PMID 33221760
- S100A8 (S100 calcium binding protein A8): ExTRI2; PMID 37240094
- TPO (thyroid peroxidase): ExTRI2; PMID 31462733
- EIF2AK2 (eukaryotic translation initiation factor 2 alpha kinase 2): ExTRI2; PMID 22661095
- PITX2 (paired like homeodomain 2): ExTRI2; PMID 26179794
- TLR4 (toll like receptor 4): ExTRI2 (1 up, 1 down); PMID 28415571, 36249426
- BECN1 (beclin 1): ExTRI2; PMID 28520695
- CCND1 (cyclin D1): ExTRI2 (0 up, 2 down); PMID 19100874, 25704851
- ITGA2B (integrin subunit alpha 2b): ExTRI2 (0 up, 2 down); PMID 27177927
- CASP9 (caspase 9): ExTRI2; PMID 27060176
- EIF2A (eukaryotic translation initiation factor 2A): ExTRI2; PMID 12727205
- DNAJB11 (DnaJ heat shock protein family (Hsp40) member B11): ExTRI2 (0 up, 2 down); PMID 30833329
- TAT (tyrosine aminotransferase): ExTRI2 (0 up, 3 down); PMID 9201693
- CFTR (CF transmembrane conductance regulator): ExTRI2 (0 up, 7 down); PMID 16527813
- LPL (lipoprotein lipase): ExTRI2 (1 up, 1 down); PMID 18606846, 12740382
- SLC6A8 (solute carrier family 6 member 8): ExTRI2; PMID 30635645
- ITGAM (integrin subunit alpha M): ExTRI2; PMID 27588133
- CS (citrate synthase): ExTRI2; PMID 27401086
- SUZ12 (SUZ12 polycomb repressive complex 2 subunit): ExTRI2; PMID 29560522
- CDK20 (cyclin dependent kinase 20): ExTRI2; PMID 22500186
- PPARG (peroxisome proliferator activated receptor gamma): ExTRI2; PMID 18606846
- NR0B1 (nuclear receptor subfamily 0 group B member 1): ExTRI2; PMID 8107809, 9661269
- ERN1 (endoplasmic reticulum to nucleus signaling 1): ExTRI2 (0 up, 3 down); PMID 33028359, 12727205
- TFAP2A (transcription factor AP-2 alpha): ExTRI2; PMID 18606846
- TNNT3 (troponin T3, fast skeletal type): ExTRI2; PMID 31135707
- SRC (SRC proto-oncogene, non-receptor tyrosine kinase): ExTRI2 (1 up, 1 down); PMID 17516550, 17389592, 32916637
- CALM1 (calmodulin 1): ExTRI2 (1 up, 1 down); PMID 17516550, 35976579
- MAPK8 (mitogen-activated protein kinase 8): ExTRI2; PMID 24264800, 33996626
- MEF2C (myocyte enhancer factor 2C): ExTRI2; PMID 17482496
- MPL (MPL proto-oncogene, thrombopoietin receptor): ExTRI2 (8 up, 22 down); PMID 30429377, 26817954, 33202418, 27177927, 33909030, 29741776, 32382708, 26668133 and 15 more
- IFNA1 (interferon alpha 1): ExTRI2; PMID 22661095
- CDKN1A (cyclin dependent kinase inhibitor 1A): ExTRI2 (0 up, 2 down); PMID 25378661, 24169561
- ATP2B1 (ATPase plasma membrane Ca2+ transporting 1): ExTRI2; PMID 35976579
- CEBPA (CCAAT enhancer binding protein alpha): ExTRI2 (0 up, 7 down); PMID 22500186, 15326310, 15855281, 18606846, 28413486, 19659458, 12242300
- PRKCA (protein kinase C alpha): ExTRI2; PMID 8662962
- ACAN (aggrecan): ExTRI2; PMID 27163789
- KCNH2 (potassium voltage-gated channel subfamily H member 2): ExTRI2 (2 up, 2 down); PMID 34212985, 29752336
- SREBF1 (sterol regulatory element binding transcription factor 1): ExTRI2 (1 up, 2 down); PMID 25946468
- APP (amyloid beta precursor protein): ExTRI2; PMID 23585889
- HERC1 (HECT and RLD domain containing E3 ubiquitin protein ligase family member 1): ExTRI2; PMID 33477751
- CACNA1D (calcium voltage-gated channel subunit alpha1 D): ExTRI2; PMID 23791743
- EZH2 (enhancer of zeste 2 polycomb repressive complex 2 subunit): ExTRI2 (0 up, 2 down); PMID 29560522

Targets with no sign in the literature, given a positive sign by the database's default rules (26):
- DMPK (DM1 protein kinase): ExTRI2; PMID 12242300
- CD1B (CD1b molecule): ExTRI2; PMID 10508179
- HPCA (hippocalcin): ExTRI2; PMID 1497655
- SNAI1 (snail family transcriptional repressor 1): ExTRI2; PMID 35641480
- THRA (thyroid hormone receptor alpha): ExTRI2; PMID 18641393
- XBP1 (X-box binding protein 1): ExTRI2; PMID 31810292
- IFNG (interferon gamma): ExTRI2; PMID 16574426
- MUC5AC (mucin 5AC, oligomeric mucus/gel-forming): ExTRI2; PMID 10417322
- RB1 (RB transcriptional corepressor 1): ExTRI2; PMID 25579178
- IRS1 (insulin receptor substrate 1): ExTRI2; PMID 24470116
- CEBPB (CCAAT enhancer binding protein beta): ExTRI2; PMID 12242300
- CD93 (CD93 molecule): ExTRI2; PMID 12440963
- CD1D (CD1d molecule): ExTRI2; PMID 12239218
- POR (cytochrome p450 oxidoreductase): ExTRI2; PMID 17420526
- ERP44 (endoplasmic reticulum protein 44): ExTRI2; PMID 23685074
- CCN2 (cellular communication network factor 2): ExTRI2; PMID 19050968
- THBS1 (thrombospondin 1): ExTRI2; PMID 20724603
- MDM2 (MDM2 proto-oncogene): ExTRI2; PMID 24264800
- CA2 (carbonic anhydrase 2): ExTRI2; PMID 32812463, 11524434
- HPX (hemopexin): ExTRI2; PMID 30571407
- NR3C1 (nuclear receptor subfamily 3 group C member 1): ExTRI2; PMID 8107808
- MOG (myelin oligodendrocyte glycoprotein): ExTRI2; PMID 21172390
- ENTPD5 (ectonucleoside triphosphate diphosphohydrolase 5): ExTRI2; PMID 37563605
- STAT3 (signal transducer and activator of transcription 3): ExTRI2; PMID 23818963
- INSR (insulin receptor): ExTRI2; PMID 18840478, 17563366
- NR5A2 (nuclear receptor subfamily 5 group A member 2): ExTRI2; PMID 26268559
